Caption: The biosynthetic pathways of 2-arachidonylglycerol. Intracellular Ca2+ initiates 2-AG biosynthesis by inducing the formation of diacylglycerol (DAG) in the membrane either by stimulating the phosphatidyl-inositol-phospholipase C (PI-PLC) pathway, or the formation of phosphatidic acid (PA), and the subsequent activation of phosphatidic acid hydrolase. 2-AG is the product of DAG-lipase acting on DAG. The second pathway involves hydrolysis of PI by phospholipase A1 (PLA1) and hydrolysis of the resultant lyso-PI by a specific lyso-PLC. In certain conditions, 2-AG can also be synthesized through the conversion of 2-arachidonyl lysophosphatidic acid (LPA) by phosphatase to yield 2-AG. Once synthesized, 2-AG can transported to the outside of the cell through a process that has not yet been characterized. AMT, anandamide membrane transporter.
Paper: Neuropharmacology of the Endocannabinoid Signaling System-Molecular Mechanisms, Biological Actions and Synaptic Plasticity. Balapal S Basavarajappa. Curr Neuropharmacol. 2007 Jun;5(2):81-97. PMC2139910, F5
Pathway figure: The biosynthetic pathways of 2-arachidonylglycerol
